Type: synthetic organic

Targets:
- mGlu4 receptor [GRM4] (allosteric modulator, positive; pEC50 8.5; human; PMID 22787118)
- mGlu4 receptor [GRM4] (allosteric modulator, positive; pKi 7.4; human; PMID 22787118)
- mGlu4 receptor [Grm4] (allosteric modulator, positive; pEC50 8.0; rat; PMID 22787118)

Ligand: ADX88178